# Cytochrome c oxidase subunit 4 isoform 1, mitochondrial (gene COX4I1, UniProt P13073, HMDBP03204, locus 16q24.1); also called COX IV-1, Cytochrome c oxidase polypeptide IV, Cytochrome c oxidase subunit IV isoform 1

Organism: Homo sapiens
Type: enzyme
Location: Mitochondrion inner membrane
General function: Involved in cytochrome-c oxidase activity
Specific function: This protein is one of the nuclear-coded polypeptide chains of cytochrome c oxidase, the terminal oxidase in mitochondrial electron transport
Domains: COX4 (PF02936)

## Associated metabolites
Oxygen; Water; Cholic acid (PMID 10592235)

## Gene Ontology
Function: cytochrome-c oxidase activity; heme-copper terminal oxidase activity; oxidoreductase activity; catalytic activity

## References
PMID 14702039, PMID 15489334, PMID 19608861, PMID 2444497, PMID 2157630, PMID 10337626, PMID 1311608